A KEGG ortholog group

## Reactions catalysed
- cis-Aconitate <=> Itaconate + CO2 (R02243)

## Pathways
- C5-Branched dibasic acid metabolism (map00660)
- Metabolic pathways (map01100)

## Functional classification
- Enzymes > 4. Lyases > 4.1  Carbon-carbon lyases > 4.1.1  Carboxy-lyases > 4.1.1.6  cis-aconitate decarboxylase

The ortholog described above: aconitate decarboxylase
KEGG ortholog K17724
Symbol: IRG1
EC: 4.1.1.6

## Genes in model organisms
- Homo sapiens (human): ACOD1
- Mus musculus (house mouse): Acod1
- Rattus norvegicus (rat): Acod1
- Danio rerio (zebrafish): irg1l, acod1

## Cross-references
- GO: 0047613

## References
- Michelucci A et al. Immune-responsive gene 1 protein links metabolism to immunity by catalyzing itaconic acid production. Proc Natl Acad Sci U S A 110:7820-5 (2013) doi:10.1073/pnas.1218599110
